GluR - Caulobacterales
Caulobacterales, RegPrecise 3

Biological process: Carbohydrate metabolism
Effector: Glucose
Regulator family: LacI
Regulator type: Transcription factor
Genomes: Caulobacter crescentus CB15 (14 genes); Caulobacter sp. K31 (11 genes); Caulobacter segnis ATCC 21756 (14 genes)
Most common sites: TCATGACAACGTTGTCATAG, CCATGACAGCCTTGTCATGG, TAACGTCAACGTTGTCAGGT, TTATGACAACGTTGCCATTG, CGGTGACATCGCTGTCATGG, GCCGGACAACGTTGTCATTG

Regulated gene orthologs, most conserved first:
- pykA (Pyruvate kinase (EC 2.7.1.40)): 3 of 3 genomes (CC2051, Caul_1443, Cseg_1380)
- sucC (Succinyl-CoA ligase [ADP-forming] beta chain (EC 6.2.1.5)): 3 of 3 genomes (CC0337, Caul_0229, Cseg_3807)
- sucD (Succinyl-CoA ligase [ADP-forming] alpha chain (EC 6.2.1.5)): 3 of 3 genomes (CC0338, Caul_0230, Cseg_3806)
- sucA (2-oxoglutarate dehydrogenase E1 component (EC 1.2.4.2)): 3 of 3 genomes (CC_0339, Caul_0231, Cseg_3805)
- sucB (Dihydrolipoamide succinyltransferase component (E2) of 2-oxoglutarate dehydrogenase complex (EC 2.3.1.61)): 3 of 3 genomes (CC0340, Caul_0232, Cseg_3804)
- gluR (Predicted transcriptional regulator for central carbohydrate metabolism, LacI family): 3 of 3 genomes (CC2053, Caul_1442, Cseg_1378)
- zwf (Glucose-6-phosphate 1-dehydrogenase (EC 1.1.1.49)): 3 of 3 genomes (CC2057, Caul_1438, Cseg_1373)
- pgl (6-phosphogluconolactonase (EC 3.1.1.31), eukaryotic type): 3 of 3 genomes (CC2056, Caul_1439, Cseg_1374)
- edd (Phosphogluconate dehydratase (EC 4.2.1.12)): 3 of 3 genomes (CC2055, Caul_1440, Cseg_1375)
- glk (Glucokinase (EC 2.7.1.2)): 3 of 3 genomes (CC2054, Caul_1441, Cseg_1376)
- ppdK (Pyruvate,phosphate dikinase (EC 2.7.9.1)): 3 of 3 genomes (CC1471, Caul_2179, Cseg_1949)
- gnl (Gluconolactonase (EC 3.1.1.17)): 2 of 3 genomes (CC1224, Cseg_2660)
- gfo (Glucose--fructose oxidoreductase precursor (EC 1.1.99.28) (GFOR)): 2 of 3 genomes (CC1225, Cseg_2659)
- xylB (Endo-1,4-beta-xylanase (EC 3.2.1.8)): 2 of 3 genomes (CC1226, Cseg_2658)
